MNXR193232: reaction in the MetaNetX namespace

Reaction: (4S,8R)-2,13,16,20-tetrahydroxy-7,9-dioxapentacyclo[10.8.0.0(3,10).0(4,8).0(14,19)]icosa-1(12),2,5,10,13,16,19-heptaen-18-one + Acceptor = versicolorin A + a reduced two electron carrier
Not balanced or not checked.
Compounds:
- (4S,8R)-2,13,16,20-tetrahydroxy-7,9-dioxapentacyclo[10.8.0.0(3,10).0(4,8).0(14,19)]icosa-1(12),2,5,10,13,16,19-heptaen-18-one (MNXM1115703; chebi:150859), C18H12O7, charge 0, SMILES O=C1C=C(O)CC2=C(O)C3=CC4=C(C(O)=C3C(O)=C12)[C@@H]1C=CO[C@@H]1O4
- Acceptor (MNXM8975; keggC:C00028)
- versicolorin A (MNXM13255; chebi:77976), C18H9O7, charge -1, SMILES O=C1C2=CC3=C(C(O)=C2C(=O)C2=C1C=C([O-])C=C2O)[C@@H]1C=CO[C@@H]1O3
- a reduced two electron carrier (MNXM36; metacycM:Donor-H2), H4*, charge 0, SMILES [H][*]([H])([H])[H]

The same reaction in each source database:
- MetaCyc RXN-21578: versicolorin A + a reduced two electron carrier + H+ => (4S,8R)-2,13,16,20-tetrahydroxy-7,9-dioxapentacyclo[10.8.0.03,10.04,8.04,19]icosa-1(12),2,5,10,13,16,19-heptaen-18-one + an oxidized electron carrier
